Possible Homo sapiens genes, matched automatically to the figure's text: TYRO3, SOX10, MITF, PAX3
Possible Mus musculus genes, matched automatically to the figure's text: Tyro3, Sox10, Mitf, Pax3

Caption: Multiple TYRO3-activated pathways signaling pathways converge with transcription or activation of MITF (reproduced from Mitra et al ()), an oncogenic transcription factor often dysregulated in malignant melanoma.
Paper: TYRO3-mediated regulation of MITF: a novel oncogenic pathway in malignant melanoma. Udo Rudloff, et al. Pigment Cell Melanoma Res. ;23(1):9-11. PMC3159175, F1
Pathway figure: Multiple TYRO3-activated pathways signaling pathways converge with transcription or activation of MITF (reproduced from Mitra et al ()), an oncogenic transcription factor often dysregulated in malignant melanoma
